Dejerine-Sottas disease
KEGG disease H02359
Also called: Charcot-Marie-Tooth disease type 3
Category: Nervous system disease

Dejerine-Sottas disease (DSD), also known as Charcot-Marie-Tooth disease type 3, is a severe, demyelinating neuropathy, presenting in infancy with delayed motor development, very slow nerve conduction velocities and elevated CSF protein. Progression is severe and walking ability is lost early. Hypomyelination and classic onion bulbs are the pathological hallmarks. Mutations in MPZ, PMP22, EGR2, and PRX are the most common causes of DSD. In more than 50% of cases, a causative genetic mutation cannot be identified.

[Genes]
* MPZ (myelin protein zero)
* EGR2 (early growth response 2)
* PMP22 (peripheral myelin protein 22)
* PRX (periaxin)

[Pathways]
* IGSF CAM signaling (hsa04517)

[Networks]
* IgSF CAM signaling (nt06546)

[Parent group]
* Charcot-Marie-Tooth disease

[Classification]
* Human diseases in ICD-11 classification > 08 Diseases of the nervous system > Disorders of nerve root, plexus or peripheral nerves > Hereditary neuropathy > 8C20  Hereditary motor and sensory neuropathy
* Pathway-based classification of diseases > Cellular processes > nt06546  IgSF CAM signaling

[Cross-references]
* ICD-11: 8C20.Y
* MeSH: D015417
* OMIM: 145900

[References]
* Al-Thihli K et al. Compound heterozygous deletions of PMP22 causing severe Charcot-Marie-Tooth disease of the Dejerine-Sottas disease phenotype. Am J Med Genet A 146A:2412-6 (2008) doi:10.1002/ajmg.a.32456
* Baets J et al. Genetic spectrum of hereditary neuropathies with onset in the first year of life. Brain 134:2664-76 (2011) doi:10.1093/brain/awr184
* Hobbelink SMR et al. Dejerine-Sottas disease in childhood-Genetic and sonographic heterogeneity. Brain Behav 8:e00919 (2018) doi:10.1002/brb3.919
* Pearce JM. Dejerine-Sottas disease (progressive hypertrophic polyneuropathy). Eur Neurol 55:115-7 (2006) doi:10.1159/000092790
